Regulon: LexA regulon
Species: Lactobacillus casei ATCC 334
Database: RegPrecise 3
Biological process: SOS response
Effector: DNA damage
Regulator family: LexA
Regulator locus tag: LSEI_0730, LSEI_1968
Regulog: LexA - Lactobacillaceae
Regulator type: Transcription factor
Regulation mode: repressor
Size: 12 genes in 9 operons
Method: comparative genomics reconstruction; positions are relative to the first gene's start codon

Regulated operons:
Operon uvrC
  Site: GCGAACATTTGTTTTA at -29 (score 4.9)
  uvrC (LSEI_1346): Nuclease subunit of the excinuclease complex
Operon LJ1544
  Sites: TTGAACACTTGTTCGT at -53 (score 4.3); ACAAACAAATGTTCGG at -26 (score 5)
  LJ1544 (LSEI_1631): hypothetical protein
Operon lexA
  Site: TCAAAAGTTTTTTTGT at -53 (score 4.1)
  lexA (LSEI_1968): SOS-response regulator and protease LexA, LexA family (EC 3.4.21.88)
Operon lexA
  Site: GCAAACGTTCGTTCGC at -61 (score 5)
  lexA (LSEI_0730): SOS-response regulator and protease LexA, LexA family (EC 3.4.21.88)
Operon xerC
  Site: GAAAACATACGTTCGA at -26 (score 5)
  xerC (LSEI_1415): Site-specific DNA-tyrosine recombinase, XerC
Operon uvrB
  Sites: GCGAAAGTATGTTCGC at -206 (score 5); ACGAAATTTTGTTTGG at -127 (score 4.2)
  uvrB (LSEI_0956): Excinuclease ABC, subunit B
Operon umuC-LVIS_2094
  Site: GCAAACGTATGTTCGT at -40 (score 5.2)
  umuC (LSEI_1049): UV-damage repair protein
  LVIS_2094 (LSEI_1048): Conserved hypothetical protein
Operon recA
  Site: ACAAACGCATGTTCGA at -221 (score 4.8)
  recA (LSEI_2649): DNA recombinase A
Operon srmB-lp_0307-lp_0306
  Site: GAGAATGTATGTTCTA at -55 (score 4.5)
  srmB (LSEI_0288): DinG family ATP-dependent helicase
  lp_0307 (LSEI_0287): Conserved hypothetical protein
  lp_0306 (LSEI_0286): Conserved hypothetical protein
